Kinetic measurements of one enzymatic reaction
Arabidopsis thaliana: fatty acid amide hydrolase (EC 3.5.1.99).
  - forward direction; rate law Michaelis-Menten; recombinant; pH 9, 30 °C; kcat 0.17 s^-1, Km(Myristoylethanolamide) 3.7e-05 M, concentration(Myristoylethanolamide) 0 to 0.0005 M, concentration(unknown compound) 0.00125 mg/ml, Vmax 2.528e-06 mol s^-1 g^-1, kcat/Km(Myristoylethanolamide) 4600 M^-1 s^-1

Reaction: H2O + Myristoylethanolamide <-> Ethanolamine + Myristic acid (SABIO-RK)